MNXR196490: reaction in the MetaNetX namespace

Reaction: heme b (MNXM147478) [side 1] + H(+) (MNXM1) [side 2] + ADP (MNXM40333) [side 2] + phosphate (MNXM9) [side 2] = heme b (MNXM147478) [side 2] + ATP (MNXM3) [side 2] + H2O (WATER) [side 2]
Mass and charge balanced. Transport between compartments.
EC numbers: 7.6.2.d

The same reaction in each source database:
- ModelSEED rxn41255: H2O [inside] + ATP [inside] + Heme-b [inside] = ADP [inside] + Phosphate [inside] + H+ [inside] + Heme-b [outside]
